Polypeptide chain elongation in Mycolicibacterium smegmatis (strain ATCC 700084 / mc(2)155) (Mycobacterium smegmatis)

Class: Protein biosynthesis

Member: Elongation factor P, gene efp (MSMEG_3035), UniProt A0QWR4
  Location: Cytoplasm
  Function: Involved in peptide bond synthesis. Stimulates efficient translation and peptide-bond synthesis on native or reconstituted 70S ribosomes in vitro. Probably functions indirectly by altering the affinity of the ribosome for aminoacyl-tRNA, thus increasing their reactivity as acceptors for peptidyl transferase.
  Evidence for the pathway: by sequence model
